Sulfacetamide Drug Metabolism (SMP0130933, PW132601)

Organism: Homo sapiens
Category: Metabolite Pathway / Metabolic

Proteins:
Solute carrier organic anion transporter family member 1B1 (SLCO1B1, Q9Y6L6)

Compounds and other labels in the diagram:
Liver; Sulfacetamide

Summary:
Sulfacetamide is a drug that is not metabolized by the human body as determined by current research and biotransformer analysis. Sulfacetamide passes through the liver and is then excreted from the body mainly through the kidney.

References:
PMID 29126136, PMID 10358072, PMID 10601278, PMID 10644574